# TrissinR
Organism: Drosophila melanogaster
Protein name: Trissin receptor

Ligands in cell-cell communication lists:
1. Trissin (Trissin): listed by FlyPhoneDB, FlyPhoneDB2; other; high rank; annotation